Lipoteichoic acid biosynthesis in Staphylococcus saprophyticus subsp. saprophyticus (strain ATCC 15305 / DSM 20229 / NCIMB 8711 / NCTC 7292 / S-41)

Class: Cell wall biogenesis

Member: D-alanyl carrier protein, gene dltC (SSP1841), UniProt Q49W73
  Location: Cytoplasm
  Function: Carrier protein involved in the D-alanylation of lipoteichoic acid (LTA). The loading of thioester-linked D-alanine onto DltC is catalyzed by D-alanine--D-alanyl carrier protein ligase DltA. The DltC-carried D-alanyl group is further transferred to cell membrane phosphatidylglycerol (PG) by forming an ester bond, probably catalyzed by DltD. D-alanylation of LTA plays an important role in modulating the properties of the cell wall in Gram-positive bacteria, influencing the net charge of the cell wall.
  Evidence for the pathway: by sequence model
Member: Proton-coupled antiporter flippase LtaA, gene ltaA (SSP1769), UniProt Q49WE5
  Location: Cell membrane; Multi-pass membrane protein
  Function: Proton-coupled antiporter flippase that catalyzes the translocation, from the inner to the outer leaflet of the cell membrane, of the lipid-linked disaccharide (anchor-LLD) that anchors lipoteichoic acids (LTA) to the cell membrane.
  Evidence for the pathway: by similarity
Member: Lipoteichoic acid synthase, gene ltaS (SSP2001), UniProt Q49VR4, EC 2.7.8.-
  Location: Cell membrane; Multi-pass membrane protein. [Processed glycerol phosphate lipoteichoic acid synthase]: Secreted
  Function: Catalyzes the polymerization of lipoteichoic acid (LTA) polyglycerol phosphate, a reaction that presumably uses phosphatidylglycerol (PG) as substrate. Is required for staphylococcal growth and cell division process (By similarity).
